Ankrah2021 - Genome scale metabolic model of Drosophila gut microbe Acetobacter tropicalis (BioModels MODEL2002040004): Butanoate metabolism
Organism: Acetobacter tropicalis
4 reactions and 3 genes.

1. Acetolactate decarboxylase (ACLDC), EC 4.1.1.5
   (S)-2-Acetolactate + H+ → R Acetoin + CO2  (cytoplasm)
   Genes: AtDm6_0292

2. ACR, EC 5.1.2.4
   R Acetoin ⇌ S Acetoin  (cytoplasm)

3. BTDD_SS, EC 1.1.1.76
   (S,S)-2,3-Butanediol + NAD+ ⇌ S Acetoin + H+ + NADH  (cytoplasm)
   Genes: AtDm6_1883

4. Malate decarboxylating oxidoreductase (decarboxylating) (MALDDH), EC 1.1.1.83
   D-Malate + NAD+ → CO2 + NADH + Pyruvate  (cytoplasm)
   Genes: AtDm6_2805

Genes: AtDm6_0292, AtDm6_2805, AtDm6_1883